A KEGG ortholog group

Pathways
Viral genome structure (map03230)
Virion - Lassa virus and SFTS virus (map03273)

Functional classification
KEGG Orthology (KO) > Brite Hierarchies > Viral protein families > Viral proteins
Viral proteins > -ssRNA viruses > Mammarenavirus
Virus entry [br03220.html] > Viral entry protein - human receptor protein interactions

Name of this ortholog: Old World arenavirus glycoprotein GP1
KEGG ortholog K25125
Symbol: GP1

References
Auperin DD and McCormick JB. Nucleotide sequence of the Lassa virus (Josiah strain) S genome RNA and amino acid sequence comparison of the N and GPC proteins to other arenaviruses. Virology 168:421-5 (1989) PMID:2916333
Spiropoulou CF et al. New World arenavirus clade C, but not clade A and B viruses, utilizes alpha-dystroglycan as its major receptor. J Virol 76:5140-6 (2002) doi:10.1128/jvi.76.10.5140-5146.2002
